Relations of Homo sapiens CNOT8 in Comparative Toxicogenomics Database, through Pathway Commons
Pathway Commons computed the links between genes from records about chemicals. Many just mean that two genes share a chemical or a treatment in the cited papers.

CNOT8 has its expression controlled by INS [PMID 28628672].
CNOT8 is affected by 3-isobutyl-1-methyl-7H-xanthine [PMID 28628672]; Lactic Acid [PMID 30851411]; Selenium [PMID 19244175]; acrolein [PMID 32699268]; aflatoxin B1 [PMID 27153756]; alpha-pinene [PMID 32699268]; aristolochic acid A [PMID 33212167]; bisphenol A [PMID 21786754, 28628672, 30903817]; cobalt dichloride [PMID 19376846]; copper(II) sulfate [PMID 19549813]; cyclosporin A [PMID 25562108]; dexamethasone [PMID 28628672]; dicrotophos [PMID 28302478]; doxorubicin [PMID 29803840]; indometacin [PMID 28628672]; ozone [PMID 32699268]; quercetin [PMID 21632981]; tert-butyl hydroperoxide [PMID 15336504]; valproic acid [PMID 25979313]; volatile organic compound [PMID 32699268].